Candidate Homo sapiens genes, from OCR of the figure and alias matching: POR

Caption: MEP, carotenoid and chlorophyll biosynthetic pathways in plants, and expression patterns of genes related to pigment metabolism in ‘Xiaoxueya’ leaves. (A) Genes involved in the MEP biosynthetic pathway. (B) Genes involved in the carotenoid biosynthetic pathway. (C) Genes involved in the chlorophyll biosynthetic pathway. Genes used for expression analysis are shown in red. The heat maps were generated using the mean of three replicates and MeV software. The blue-white-red schemes are labelled above the heat map. Red and blue represent relatively high and low expression levels, respectively, compared to those shown in white. Asterisks (*) indicate significant differences (p value ≤ 0.05) and |log2FoldChange| ≥ 1 between the values from the sample and third leaf.
Paper: Dissection of Chemical Composition and Associated Gene Expression in the Pigment-Deficient Tea Cultivar ‘Xiaoxueya’ Reveals an Albino Phenotype and Metabolite Formation. Na-Na Li, et al. Front Plant Sci. 2019;10:1543. PMC6890721, F3
Pathway figure: MEP, carotenoid and chlorophyll biosynthetic pathways in plants, and expression patterns of genes related to pigment metabolism in ‘Xiaoxueya’ leaves
